Organism: Pseudomonas aeruginosa (strain UCBPP-PA14)

Sub-pathway: 3-deoxy-D-manno-octulosonate from D-ribulose 5-phosphate
Step 2 of 3: 2-dehydro-3-deoxyphosphooctonate aldolase, gene kdsA (PA14_17310), UniProt Q02RA8, EC 2.5.1.55
  D-arabinose 5-phosphate + phosphoenolpyruvate + H2O = 3-deoxy-alpha-D-manno-2-octulosonate-8-phosphate + phosphate [RHEA:14053]
  Location: Cytoplasm
  Evidence for the pathway: by sequence model

Pathway: 3-deoxy-D-manno-octulosonate biosynthesis (carbohydrate biosynthesis) in Pseudomonas aeruginosa (strain UCBPP-PA14).
